Reaction: H2O + L-Arginine <-> L-Ornithine + Urea (SABIO-RK) (part 1 of 2)

Bacillus brevis: arginase (EC 3.5.3.1).
  - forward direction; rate law Michaelis-Menten; pH 9, 37 °C; Km(L-Arginine) 0.0128 M
  - forward direction; rate law Competitive product inhibition; pH 9, 37 °C; concentration(L-Arginine) 0.01 M, Ki(L-Ornithine) 0.0056 M
Bacillus brevis: arginase (EC 3.5.3.1), rocF (Q7M0Z3). Source: Arginase of bacillus brevis nagano: purification, properties, and implication in gramicidin S biosynthesis (PMID 9244379).
  - forward direction; activated by Mn2+; rate law Catalytic activation; pH 9, 37 °C; Vmax 0.006617 katal g^-1, concentration(L-Arginine) 0.01 M, concentration(Mn2+) 0 to 0.01 M, Activation constant(Mn2+) 0.0015 M
Bacillus caldovelox: arginase (EC 3.5.3.1).
  - forward direction; rate law Competitive inhibition; pH 9, 60 °C; concentration(L-Ornithine) 0.005 M, Ki(L-Ornithine) 0.00055 M
Bacillus caldovelox: arginase (EC 3.5.3.1), rocF (P53608). Source: Characterisation of arginase from the extreme thermophile bacillus caldovelox (PMID 2029528).
  - forward direction; rate law Michaelis-Menten; pH 9, 60 °C; concentration(L-Arginine) 0.02 M, Km(L-Arginine) 0.0034 ± 0.0001 M, Vmax 0.07333 katal g^-1, concentration(unknown compound) 5.5e-07 to 1.1e-05 mg/ml
  - forward direction; rate law Michaelis-Menten; pH 7, 60 °C; concentration(L-Arginine) 0.07 M, kcat 3000 s^-1, Vmax 0.095 katal g^-1, Km(L-Arginine) 0.025 M, concentration(unknown compound) 5.5e-07 to 1.1e-05 mg/ml
  - forward direction; inhibited by L-Ornithine; rate law Competitive inhibition; pH 7, 60 °C; Ki(L-Ornithine) 0.0044 M, concentration(L-Ornithine) 0.005 M
Bos taurus: arginase (EC 3.5.3.1).
  - forward direction; rate law Competitive inhibition; pH 9.4, 37 °C; concentration(Inosine) 5e-05 M, concentration(L-Arginine) 0.0005 to 0.001 M, Ki(Inosine) 4e-05 M
Bos taurus: arginase (EC 3.5.3.1), ARG1 (Q2KJ64). Source: Interpretation of the kinetics of consecutive enzyme-catalyzed reactions (PMID 1182029).
  - forward direction; tissue liver; rate law Michaelis-Menten; pH 7.5, 25 °C; kcat 1367 s^-1, concentration(unknown compound) 5.6e-09 M, Km(L-Arginine) 0.005 ± 0.001 M, concentration(L-Arginine) 0.001 to 0.01 M
  - forward direction; tissue liver; rate law Competitive product inhibition; pH 7.5, 25 °C; concentration(unknown compound) 5.6e-09 M, Km(L-Arginine) 0.005 ± 0.001 M, Ki(L-Ornithine) 0.003 ± 0.001 M, concentration(L-Arginine) 0.001 to 0.01 M, kcat 1367 s^-1
Bos taurus: arginase (EC 3.5.3.1), ARG1 (Q2KJ64). Source: Purine and pyrimidine inhibitors of arginase (PMID 1238117).
  - forward direction; tissue liver; inhibited by Adenosine; rate law Competitive inhibition; pH 9.4, 37 °C; Ki(Adenosine) 3e-05 M, concentration(L-Arginine) 0.0005 to 0.001 M, concentration(Adenosine) 5e-05 M
  - forward direction; tissue liver; inhibited by Adenine; rate law Competitive inhibition; pH 9.4, 37 °C; concentration(L-Arginine) 0.0005 to 0.001 M, Ki(Adenine) 1.4e-05 M, concentration(Adenine) 5e-05 M
  - forward direction; tissue liver; inhibited by Urate; rate law Competitive inhibition; pH 9.4, 37 °C; concentration(Urate) 5e-05 M, concentration(L-Arginine) 0.0005 to 0.001 M, Ki(Urate) 9e-06 M
  - forward direction; tissue liver; inhibited by Cytidine; rate law Noncompetitive inhibition; pH 9.4, 37 °C; Ki(Cytidine) 5e-06 M, concentration(Cytidine) 5e-05 M, concentration(L-Arginine) 0.0005 to 0.001 M
  - forward direction; tissue liver; inhibited by Cytosine; rate law Noncompetitive inhibition; pH 9.4, 37 °C; concentration(Cytosine) 5e-05 M, Ki(Cytosine) 9e-07 M, concentration(L-Arginine) 0.0005 to 0.001 M
  - forward direction; tissue liver; pH 9.4, 37 °C; concentration(L-Arginine) 0.0005 to 0.001 M, Km(L-Arginine) 0.0003 to 0.0004 M
Bos taurus: arginase (EC 3.5.3.1), ARG1 (Q2KJ64). Source: An enzymatic route to L-ornithine from arginine--activation, selectivity and stabilization of L-arginase (PMID 7858967).
  - forward direction; tissue liver; rate law Michaelis-Menten; pH 11.5, 25 °C; concentration(unknown compound) 4.6e-07 M, Vmax 0.00765 mol s^-1 g^-1, concentration(L-Arginine) 0 to 1.25 M, kcat 1200 s^-1, Km(L-Arginine) 0.0255 M
  - forward direction; tissue liver; rate law Competitive product inhibition; pH 11.5, 25 °C; Km(L-Arginine) 0.0255 M, kcat 1200 s^-1, concentration(unknown compound) 4.6e-07 M, concentration(L-Arginine) 0.05 M, Vmax 0.00765 mol s^-1 g^-1, Ki(L-Ornithine) 0.487 M
  - forward direction; tissue liver; inhibited by L-Lysine; rate law Competitive inhibition; pH 11.5, 25 °C; concentration(unknown compound) 4.6e-07 M, Vmax 0.00765 mol s^-1 g^-1, Ki(L-Lysine) 0.484 M, Km(L-Arginine) 0.0255 M, kcat 1200 s^-1, concentration(L-Arginine) 0.05 M
  - forward direction; tissue liver; inhibited by D-Arginine; rate law Competitive inhibition; pH 11.5, 25 °C; concentration(L-Arginine) 0.5 M, Vmax 0.00765 mol s^-1 g^-1, concentration(D-Arginine) 0 to 0.5 M, concentration(unknown compound) 4.6e-07 M, kcat 1200 s^-1, Km(L-Arginine) 0.0255 M, Ki(D-Arginine) 0.6 to 0.8 M
Bos taurus: arginase (EC 3.5.3.1), ARG1 (Q2KJ64). Source: Arginase in lactating bovine mammary glands: implications in proline synthesis (PMID 9436105).
  - forward direction; tissue mammary gland; cofactor Mn2+; rate law Hill Cooperativity; pH 9.7, 37 °C; Hill coefficient(L-Arginine) 2, concentration(L-Arginine) 0 to 0.125 M, S_half(L-Arginine) 0.0185 ± 0.0024 M, concentration(Mn2+) 0.005 M, Vmax 5.183e-07 ± 2.1e-07 mol s^-1 g^-1
Bos taurus: arginase (EC 3.5.3.1), ARG2 (Q58DL1). Source: Arginase in lactating bovine mammary glands: implications in proline synthesis (PMID 9436105).
  - forward direction; tissue mammary gland; cofactor Mn2+; rate law Michaelis-Menten; pH 9.7, 37 °C; concentration(Mn2+) 0.005 M, concentration(L-Arginine) 0 to 0.125 M, Vmax 6.1e-07 ± 5.833e-08 mol s^-1 g^-1, Km(L-Arginine) 0.0495 ± 0.0098 M
Cavia porcellus: arginase (EC 3.5.3.1).
  - forward direction; pH 9.7, 37 °C; concentration(L-Arginine) 0.001 to 0.02 M, Vmax 3.733e-05 ± 1.483e-05 mol s^-1 g^-1, Km(L-Arginine) 0.0044 ± 0.0002 M
  - forward direction; pH 9.7, 37 °C; Vmax 3.867e-05 ± 4.833e-06 mol s^-1 g^-1, Km(L-Arginine) 0.0025 ± 0.0002 M, concentration(L-Arginine) 0.001 to 0.02 M
Cavia porcellus: arginase (EC 3.5.3.1). Source: A non-classical type of alveolar macrophage response to Trichinella spiralis infection (PMID 15367297).
  - forward direction; tissue alveolar macrophage; pH 9.7, 37 °C; concentration(L-Arginine) 0.001 to 0.02 M, Km(L-Arginine) 0.0021 ± 0.0003 M, Vmax 8.167e-06 ± 2.5e-06 mol s^-1 g^-1
Clarias batrachus: arginase (EC 3.5.3.1). Source: Purification and properties of liver arginase from teleostean fish Clarias batrachus (L.) (PMID 1705780).
  - forward direction; tissue liver; rate law Michaelis-Menten; pH 9.5, 37 °C; Km(L-Arginine) 0.01538 M, Vmax 0.0006667 katal g^-1, concentration(L-Arginine) 0 to 0.085 M
  - forward direction; tissue liver; rate law Competitive product inhibition; pH 9.5, 37 °C; concentration(L-Arginine) 0.085 M, concentration(L-Ornithine) 0 to 0.04 M, Ki(L-Ornithine) 0.0045 M
  - forward direction; tissue liver; inhibited by Leucine; rate law Competitive inhibition; pH 9.5, 37 °C; concentration(L-Arginine) 0.085 M, Ki(Leucine) 0.01 M, concentration(Leucine) 0 to 0.04 M
  - forward direction; tissue liver; inhibited by Valine; rate law Noncompetitive inhibition; pH 9.5, 37 °C; concentration(Valine) 0 to 0.04 M, Ki(Valine) 0.005 M, concentration(L-Arginine) 0.085 M
  - forward direction; tissue liver; inhibited by Isoleucine; rate law Noncompetitive inhibition; pH 9.5, 37 °C; concentration(Isoleucine) 0 to 0.04 M, concentration(L-Arginine) 0.085 M, Ki(Isoleucine) 0.0085 M
  - forward direction; tissue liver
Gallus gallus: arginase (EC 3.5.3.1). Source: Kinetic properties and regulation by L-ornithine of chicken liver arginase induced by insulin (PMID 393602).
  - forward direction; tissue liver; rate law Michaelis-Menten; pH 9.5, 37 °C; concentration(L-Arginine) 0.05 to 0.2 M, Vmax 3.333e-08 ± 1.05e-08 mol s^-1 g^-1, Km(L-Arginine) 0.641 M
  - forward direction; tissue liver; rate law Michaelis-Menten; pH 9.5, 37 °C; Vmax 4.717e-07 ± 8.567e-08 mol s^-1 g^-1, concentration(L-Arginine) 0.01 to 0.1 M, Km(L-Arginine) 0.0602 M
  - forward direction; tissue liver
Genypterus maculatus: arginase (EC 3.5.3.1). Source: Subcellular localization and kinetic properties of arginase from the liver of genypterus maculatus (PMID 3677602).
  - forward direction; tissue liver; rate law Michaelis-Menten; pH 7.5, 37 °C; Km(L-Arginine) 0.0091 M, concentration(L-Arginine) 5e-06 ± 2.5e-05 M
  - forward direction; tissue liver; rate law Michaelis-Menten; pH 9.5, 37 °C; Km(L-Arginine) 0.0115 M, concentration(L-Arginine) 5e-06 ± 2.5e-05 M
  - forward direction; tissue liver; inhibited by L-Ornithine; rate law Competitive inhibition; pH 7.5, 37 °C; Ki(L-Ornithine) 0.0093 M, concentration(L-Ornithine) 0 to 0.03 M
  - forward direction; tissue liver; inhibited by Lysine; rate law Competitive inhibition; pH 7.5, 37 °C; concentration(Lysine) 0 to 0.03 M, Ki(Lysine) 0.0101 M
Glycine max: arginase (EC 3.5.3.1). Source: Use of N-Bromoacetyl-l-ornithine to Study l-Ornithine and l-Arginine Biosynthesis in Soybean (Glycine max L.) Cell Cultures (PMID 16664327).
  - forward direction; inhibited by N2-Bromoacetyl-L-ornithine; rate law Inhibition; pH 9.5, 37 °C; concentration(N2-Bromoacetyl-L-ornithine) 0.005 to 0.01 M, Km(L-Arginine) 0.0182 M, concentration(L-Arginine) 0 to 0.025 M, Ki(N2-Bromoacetyl-L-ornithine) 0.0058 M
Helicobacter pylori: arginase (EC 3.5.3.1), HP_1399 (O25949). Source: In situ characterization of Helicobacter pylori arginase (PMID 9858781).
  - forward direction; tissue cell suspension culture; 37 °C; Vmax 2.533e-06 ± 2.333e-07 mol s^-1 g^-1, concentration(L-Arginine) 0.002 to 0.08 M, Km(L-Arginine) 0.024 ± 0.002 M
  - forward direction; tissue cell suspension culture; 37 °C; concentration(L-Arginine) 0.002 to 0.08 M, Km(L-Arginine) 0.021 ± 0.002 M, Vmax 1.7e-06 ± 1.667e-07 mol s^-1 g^-1
  - forward direction; tissue cell suspension culture; 37 °C; Km(L-Arginine) 0.02 ± 0.002 M, concentration(L-Arginine) 0.002 to 0.08 M, Vmax 1.75e-06 ± 1.667e-07 mol s^-1 g^-1
  - forward direction; tissue cell suspension culture; 37 °C; concentration(L-Arginine) 0.002 to 0.08 M, Vmax 3.217e-06 ± 3e-07 mol s^-1 g^-1, Km(L-Arginine) 0.025 ± 0.003 M
  - forward direction; tissue cell lysate; 37 °C; concentration(L-Arginine) 0.002 to 0.08 M, Km(L-Arginine) 0.023 ± 0.002 M, Vmax 2.583e-06 ± 2.333e-07 mol s^-1 g^-1
  - forward direction; tissue cell lysate; 37 °C; concentration(L-Arginine) 0.002 to 0.08 M, Km(L-Arginine) 0.02 ± 0.002 M, Vmax 1.8e-06 ± 1.667e-07 mol s^-1 g^-1
  - forward direction; tissue cell lysate; 37 °C; Km(L-Arginine) 0.021 ± 0.002 M, Vmax 1.817e-06 ± 1.667e-07 mol s^-1 g^-1, concentration(L-Arginine) 0.002 to 0.08 M
  - forward direction; tissue cell lysate; 37 °C; Vmax 3.333e-06 ± 3.167e-07 mol s^-1 g^-1, Km(L-Arginine) 0.022 ± 0.002 M, concentration(L-Arginine) 0.002 to 0.08 M
  - forward direction; tissue cell lysate; inhibited by Acetyl hydroxamate; rate law Inhibition; 37 °C; concentration(L-Arginine) 0.005 M, Ki(Acetyl hydroxamate) 0.0062 ± 0.0004 M
  - forward direction; tissue cell lysate; inhibited by NH4+; rate law Inhibition; 37 °C; concentration(L-Arginine) 0.005 M, Ki(NH4+) 0.035 ± 0.006 M
  - forward direction; tissue cell lysate; inhibited by Ethylenediaminetetraacetic acid; rate law Inhibition; 37 °C; concentration(L-Arginine) 0.005 M, Ki(Ethylenediaminetetraacetic acid) 0.00029 ± 3e-05 M
  - forward direction; tissue cell lysate; inhibited by Phosphate; rate law Inhibition; 37 °C; concentration(L-Arginine) 0.005 M, Ki(Phosphate) 0.135 ± 0.015 M
  - forward direction; tissue cell lysate; rate law Inhibition; 37 °C; Ki(Urea) 0.066 ± 0.007 M, concentration(L-Arginine) 0.005 M
Homo sapiens: arginase (EC 3.5.3.1).
  - forward direction; rate law Michaelis-Menten; pH 9.7, 37 °C; Km(L-Arginine) 0.0095 M, concentration(L-Arginine) 0.001 to 0.024 M, Vmax 4.722e-08 mol s^-1 g^-1
  - forward direction; pH 9.5, 37 °C; Km(L-Arginine) 0.004 M, concentration(L-Arginine) 0.002 to 0.02 M
  - forward direction; rate law Competitive inhibition; pH 9.5, 37 °C; concentration(Lysine) 0.002 to 0.02 M, concentration(L-Arginine) 0.002 to 0.02 M, Ki(Lysine) 0.0023 M
  - forward direction; Km(L-Arginine) 0.0063 M
  - forward direction; Km(L-Arginine) 0.0056 M
  - forward direction; rate law Competitive inhibition; pH 7.4, 37 °C; concentration(L-Lysine) 0.0005 to 0.005 M, concentration(L-Arginine) 5e-05 to 0.02 M, Ki(L-Lysine) 9.1e-05 ± 3e-05 M
  - forward direction; rate law Competitive product inhibition; pH 7.4, 37 °C; concentration(L-Arginine) 5e-05 to 0.02 M, concentration(L-Ornithine) 0.0005 to 0.005 M, Ki(L-Ornithine) 9.6e-05 ± 2e-05 M
  - forward direction; rate law Noncompetitive inhibition; pH 7.4, 37 °C; Ki(L-Leucine) 0.00332 ± 0.00085 M, concentration(L-Arginine) 5e-05 to 0.02 M, concentration(L-Leucine) 0.0005 to 0.005 M
  - forward direction; rate law Michaelis-Menten; pH 9.4, 37 °C; Km(L-Arginine) 0.005 M
Homo sapiens: arginase (EC 3.5.3.1). Source: Purification of arginases from human-leukemic lymphocytes and granulocytes: study of their physicochemical and kinetic properties (PMID 240702).
  - forward direction; tissue leukemic granulocyte; pH 8.5, 37 °C; concentration(L-Arginine) 0.001 to 0.032 M, Km(L-Arginine) 0.0031 M
  - forward direction; tissue lymphocytic leukemia cell; pH 8.5, 37 °C; Km(L-Arginine) 0.0027 M, concentration(L-Arginine) 0.001 to 0.032 M
  - forward direction; tissue leukemic granulocyte; rate law Mixed inhibition; pH 8.5, 37 °C; concentration(L-Ornithine) 0.016 M, Ki(L-Ornithine) 0.0157 M, concentration(L-Arginine) 0.001 to 0.032 M
  - forward direction; tissue lymphocytic leukemia cell; rate law Mixed inhibition; pH 8.5, 37 °C; concentration(L-Ornithine) 0.016 M, Ki(L-Ornithine) 0.0155 M, concentration(L-Arginine) 0.001 to 0.032 M
Homo sapiens: arginase (EC 3.5.3.1). Source: Measurement of arginine transport in human erythrocytes using their intrinsic arginase activity: implications for the treatment of familial hyperargininemia (PMID 6817948).
  - forward direction; tissue erythrocyte; rate law Michaelis-Menten; pH 7.4, 37 °C; Km(L-Arginine) 0.000117 ± 3.6e-05 M, concentration(L-Arginine) 5e-05 to 0.02 M, Vmax 9.222e-08 ± 1.889e-08 M s^-1
  - forward direction; tissue erythrocyte; rate law Michaelis-Menten; pH 7.4, 37 °C; Km(L-Arginine) 0.00201 ± 0.00036 M, Vmax 6.261e-06 ± 9.167e-07 M s^-1, concentration(L-Arginine) 5e-05 to 0.02 M
  - forward direction; tissue erythrocyte; inhibited by L-Lysine; rate law Competitive inhibition; pH 7.4, 37 °C; concentration(L-Arginine) 5e-05 to 0.02 M, concentration(L-Lysine) 0.0005 to 0.005 M, Ki(L-Lysine) 0.00135 ± 0.0003 M
  - forward direction; tissue erythrocyte; rate law Competitive product inhibition; pH 7.4, 37 °C; concentration(L-Arginine) 5e-05 to 0.02 M, concentration(L-Ornithine) 0.0005 to 0.005 M, Ki(L-Ornithine) 0.001 ± 0.00029 M
  - forward direction; tissue erythrocyte; inhibited by L-Leucine; rate law Competitive inhibition; pH 7.4, 37 °C; Ki(L-Leucine) 0.0007 ± 0.00012 M, concentration(L-Arginine) 5e-05 to 0.02 M, concentration(L-Leucine) 0.0005 to 0.005 M
Homo sapiens: arginase (EC 3.5.3.1). Source: Purification and properties of arginase from human liver and erythrocytes (PMID 743206).
  - forward direction; tissue erythrocyte; rate law Michaelis-Menten; pH 9.5, 37 °C; Km(L-Arginine) 0.022 M, concentration(L-Arginine) 0.06 M
Homo sapiens: arginase (EC 3.5.3.1), ARG1 (P05089). Source: Subunit interactions and immobilised dimers of human liver arginase (PMID 102358).
  - forward direction; tissue liver; pH 9.5, 37 °C; concentration(L-Arginine) 0.002 to 0.02 M, Km(L-Arginine) 0.004 M
  - forward direction; tissue liver; pH 9.5, 37 °C; Km(L-Arginine) 0.004 M, concentration(L-Arginine) 0.002 to 0.02 M
  - forward direction; tissue liver; inhibited by Lysine; rate law Competitive inhibition; pH 9.5, 37 °C; Ki(Lysine) 0.0022 M, concentration(Lysine) 0.002 to 0.02 M, concentration(L-Arginine) 0.002 to 0.02 M
  - forward direction; tissue liver; inhibited by Lysine; rate law Competitive inhibition; pH 9.5, 37 °C; Ki(Lysine) 0.0024 M, concentration(Lysine) 0.002 to 0.02 M, concentration(L-Arginine) 0.002 to 0.02 M
  - forward direction; tissue liver; rate law Noncompetitive product inhibition; pH 9.5, 37 °C; concentration(L-Arginine) 0.002 to 0.02 M, Ki(L-Ornithine) 0.0041 M, concentration(L-Ornithine) 0.002 to 0.02 M
  - forward direction; tissue liver; rate law Noncompetitive product inhibition; pH 9.5, 37 °C; Ki(L-Ornithine) 0.0043 M, concentration(L-Arginine) 0.002 to 0.02 M, concentration(L-Ornithine) 0.002 to 0.02 M
  - forward direction; tissue liver; rate law Noncompetitive product inhibition; pH 9.5, 37 °C; concentration(L-Ornithine) 0.002 to 0.02 M, concentration(L-Arginine) 0.002 to 0.02 M, Ki(L-Ornithine) 0.0042 M
Homo sapiens: arginase (EC 3.5.3.1), ARG1 (P05089). Source: Chemical modification and site-directed mutagenesis of human liver arginase: evidence that the imidazole group of histidine-141 is not involved in substrate binding (PMID 10545206).
  - forward direction; tissue liver; recombinant; pH 9.5, 25 °C; concentration(L-Arginine) 0 to 0.002 M, Km(L-Arginine) 0.0024 M
  - forward direction; tissue liver
  - forward direction; tissue liver; inhibited by L-Lysine; rate law Competitive inhibition; recombinant; pH 9.5, 25 °C; concentration(L-Arginine) 0 to 0.002 M, Ki(L-Lysine) 0.002 ± 0.0002 M
  - forward direction; tissue liver; rate law Competitive product inhibition; recombinant; pH 9.5, 25 °C; concentration(L-Arginine) 0 to 0.002 M, Ki(L-Ornithine) 0.005 ± 0.0001 M
  - forward direction; tissue liver; inhibited by L-Lysine
Homo sapiens: arginase (EC 3.5.3.1), ARG1 (P05089). Source: Manganese-dependent inhibition of human liver arginase by borate (PMID 10643656).
  - forward direction; tissue liver; inhibited by Borate; rate law Hyperbolic mixed inhibition; pH 9.5, 37 °C; concentration(L-Arginine) 0 to 0.01 M, Ki(Borate) 0.00027 M, unknown(Borate) 0.11, unknown(Borate) 1.59, concentration(Borate) 0 to 0.01 M
  - forward direction; tissue liver; inhibited by L-Lysine; rate law Competitive inhibition; pH 9.5, 37 °C; Ki(L-Lysine) 0.0025 ± 0.0004 M
  - forward direction; tissue liver; rate law Competitive product inhibition; pH 9.5, 37 °C; Ki(L-Ornithine) 0.002 ± 0.0005 M
  - forward direction; tissue liver; inhibited by Guanidium chloride; rate law Competitive inhibition; pH 9.5, 37 °C; Ki(Guanidium chloride) 0.1 ± 0.01 M
Homo sapiens: arginase (EC 3.5.3.1), ARG1 (P05089). Source: Insights into the interaction of human liver arginase with tightly and weakly bound manganese ions by chemical modification and site-directed mutagenesis studies (PMID 12139964).
  - forward direction; tissue liver; inhibited by Lysine
Homo sapiens: arginase (EC 3.5.3.1), ARG1 (P05089). Source: Determination of Argininosuccinate Lyase and Arginase Activities with an Amino Acid Analyzer (PMID 2085183).
  - forward direction; tissue erythrocyte
  values for wildtype, pH 9.7, 37.0 °C: Km(L-Arginine) 0.0095 M
Homo sapiens: arginase (EC 3.5.3.1), ARG1 (P05089). Source: Human salivary arginase and its deficiency in argininaemia (PMID 4020330).
  - forward direction; tissue saliva; rate law Michaelis-Menten; pH 9.8, 37 °C; Km(L-Arginine) 0.0042 ± 0.0007 M, concentration(L-Arginine) 0.001 to 0.04 M, Vmax 2.833e-06 ± 1.833e-06 katal g^-1
Homo sapiens: arginase (EC 3.5.3.1), ARG1 (P05089). Source: Purification and properties of arginase from human liver and erythrocytes (PMID 743206).
  - forward direction; tissue liver; rate law Michaelis-Menten; pH 9.5, 37 °C; Km(L-Arginine) 0.0105 M, concentration(L-Arginine) 0.06 M
  - forward direction; tissue liver; inhibited by L-Lysine; rate law Competitive inhibition; pH 9.5, 37 °C; Ki(L-Lysine) 0.0044 M
Homo sapiens: arginase (EC 3.5.3.1), ARG1 (P05089). Source: Interaction of arginase with metal ions: studies of the enzyme from human liver and comparison with other arginases (PMID 7584844).
  - forward direction; tissue liver; activated by Mn2+
  - forward direction; tissue liver; activated by Mn2+; rate law Michaelis-Menten; pH 8.7, 37 °C; concentration(L-Arginine) 0.002 to 0.02 M, concentration(Mn2+) 0.002 M, Km(L-Arginine) 0.0044 M
  - forward direction; tissue liver; activated by Mn2+; inhibited by L-Lysine; rate law Competitive inhibition; pH 8.7, 37 °C; concentration(L-Lysine) 0.002 to 0.01 M, concentration(L-Arginine) 0.1 M, concentration(Mn2+) 0.002 M, Ki(L-Lysine) 0.0025 M
  - forward direction; tissue liver; activated by Ni2+; rate law Michaelis-Menten; pH 8.7, 37 °C; concentration(L-Arginine) 0.002 to 0.02 M, concentration(Ni2+) 0.002 M, Km(L-Arginine) 0.0044 M
  - forward direction; tissue liver; activated by Co2+; rate law Michaelis-Menten; pH 8.7, 37 °C; concentration(L-Arginine) 0.002 to 0.02 M, Km(L-Arginine) 0.0044 M, concentration(Co2+) 0.002 M
Homo sapiens: arginase (EC 3.5.3.1), ARG1 (P05089). Source: Purification of human hepatic arginase and its manganese (II)-dependent and pH-dependent interconversion between active and inactive forms: a possible pH-sensing function of the enzyme on the ornithine cycle (PMID 7793981).
  - forward direction; tissue liver; activated by Mn2+
  - forward direction; tissue liver; activated by Mn2+; pH 6.6, 37 °C; Hill coefficient(Mn2+) 1.9 ± 0.1, concentration(Mn2+) 6e-09 M
  - forward direction; tissue liver; activated by Mn2+; pH 6.5, 37 °C; concentration(L-Arginine) 0.00025 to 0.01 M, concentration(Mn2+) 5e-05 M, Km(L-Arginine) 0.0154 M
  - forward direction; tissue liver; activated by Mn2+; pH 9.5, 37 °C; Km(L-Arginine) 0.0016 M, concentration(L-Arginine) 0.00025 to 0.01 M, concentration(Mn2+) 5e-05 M
Homo sapiens: arginase (EC 3.5.3.1), ARG1 (P05089), ARG2 (P78540). Source: Arginase from human full-term placenta (PMID 1008818).
  - forward direction; tissue placenta; activated by Mn2+; rate law Competitive product inhibition; pH 9.1, 37 °C; concentration(Mn2+) 0.0025 M, concentration(unknown compound) 0.01 mg/ml, Ki(L-Ornithine) 0.0063 M, concentration(L-Ornithine) 0 to 0.1 M, concentration(L-Arginine) 0 to 0.1 M, Km(L-Arginine) 0.027 M
Homo sapiens: arginase (EC 3.5.3.1), ARG2 (P78540). Source: Expression, purification, and characterization of human type II arginase (PMID 11370664).
  - forward direction; rate law Michaelis-Menten; recombinant; pH 9; Km(L-Arginine) 0.00055 ± 0.00015 M, concentration(L-Arginine) 5e-05 to 0.05 M
  - forward direction; rate law Michaelis-Menten; recombinant; pH 9.5; Km(L-Arginine) 0.00031 ± 3e-05 M, concentration(L-Arginine) 5e-05 to 0.05 M, kcat 231 ± 11 s^-1
  - forward direction; rate law Michaelis-Menten; recombinant; pH 7.5; concentration(L-Arginine) 5e-05 to 0.05 M, Km(L-Arginine) 0.0048 ± 0.0002 M, kcat 203 ± 7 s^-1
  - forward direction; inhibited by Borate; rate law Noncompetitive inhibition; recombinant; pH 7.5; Ki(Borate) 0.00032 ± 8e-05 M, kcat 203 ± 7 s^-1, concentration(Borate) 1e-05 to 0.01 M, Ki(Borate) 0.0003 ± 5e-05 M, concentration(L-Arginine) 0.0015 to 0.02 M, Km(L-Arginine) 0.0048 ± 0.0002 M
  - forward direction; inhibited by L-Proline; rate law Noncompetitive inhibition; recombinant; pH 7.5; concentration(L-Proline) 1e-05 to 0.01 M, kcat 203 ± 7 s^-1, Ki(L-Proline) 0.0102 ± 0.0033 M, Km(L-Arginine) 0.0048 ± 0.0002 M, concentration(L-Arginine) 0.0015 to 0.02 M, Ki(L-Proline) 0.0025 ± 0.0004 M
  - forward direction; inhibited by L-Isoleucine; rate law Noncompetitive inhibition; recombinant; pH 7.5; Ki(L-Isoleucine) 0.0004 ± 7e-05 M, concentration(L-Arginine) 0.0015 to 0.02 M, concentration(L-Isoleucine) 1e-05 to 0.01 M, kcat 203 ± 7 s^-1, Ki(L-Isoleucine) 0.0017 ± 0.0009 M, Km(L-Arginine) 0.0048 ± 0.0002 M
  - forward direction; inhibited by L-Valine; rate law Noncompetitive inhibition; recombinant; pH 7.5; concentration(L-Arginine) 0.0015 to 0.02 M, kcat 203 ± 7 s^-1, concentration(L-Valine) 1e-05 to 0.01 M, Ki(L-Valine) 0.0024 ± 0.0017 M, Km(L-Arginine) 0.0048 ± 0.0002 M, Ki(L-Valine) 0.0004 ± 0.0001 M
  - forward direction; inhibited by L-Norvaline; rate law Noncompetitive inhibition; recombinant; pH 7.5; Km(L-Arginine) 0.0048 ± 0.0002 M, Ki(L-Norvaline) 0.0004 ± 3e-05 M, concentration(L-Arginine) 0.0015 to 0.02 M, Ki(L-Norvaline) 0.0009 ± 0.0001 M, concentration(L-Norvaline) 1e-05 to 0.01 M, kcat 203 ± 7 s^-1
  - forward direction; inhibited by L-Citrulline; rate law Noncompetitive inhibition; recombinant; pH 7.5; concentration(L-Citrulline) 1e-05 to 0.01 M, kcat 203 ± 7 s^-1, concentration(L-Arginine) 0.0015 to 0.02 M, Km(L-Arginine) 0.0048 ± 0.0002 M, Ki(L-Citrulline) 0.0059 ± 0.0008 M, Ki(L-Citrulline) 0.0021 ± 0.0002 M
  - forward direction; inhibited by L-Leucine; rate law Competitive inhibition; recombinant; pH 7.5; Ki(L-Leucine) 0.001 ± 0.0001 M, Km(L-Arginine) 0.0048 ± 0.0002 M, concentration(L-Arginine) 0.0015 to 0.02 M, concentration(L-Leucine) 1e-05 to 0.01 M, kcat 203 ± 7 s^-1
  - forward direction; rate law Michaelis-Menten (pH-dependent); recombinant; pH 6; pKa 9.3 ± 0.1, kcat/Km(L-Arginine) 7.45e+05 M^-1 s^-1, kcat 231 ± 11 s^-1, pH 6 to 9.5, pKa 7.9 ± 0.1, concentration(L-Arginine) 5e-05 to 0.1 M
  - forward direction; rate law Michaelis-Menten (pH-dependent); recombinant; pH 9.5; pKa 9.8 ± 0.2, concentration(L-Arginine) 5e-05 to 0.1 M, kcat/Km(L-Arginine) 7.45e+05 M^-1 s^-1, pKa 7.9 ± 0.1, kcat 231 ± 11 s^-1, pH 9.5 to 11
Homo sapiens: arginase (EC 3.5.3.1), ARG2 (P78540). Source: Differential expression of multiple forms of arginase in cultured cells (PMID 3920503).
  - forward direction; tissue kidney cell line; pH 9.5, 37 °C; concentration(L-Arginine) 0.0005 to 0.1 M, Km(L-Arginine) 0.011 M
  - forward direction; tissue brain cell line; pH 9.5, 37 °C; Km(L-Arginine) 0.018 M, concentration(L-Arginine) 0.0005 to 0.1 M